Regulon: HrcA regulon
Species: Silicibacter pomeroyi DSS-3
Database: RegPrecise 3
Biological process: Heat shock response
Effector: Heat shock
Regulator family: HrcA
Regulator locus tag: SPO0009
Regulog: HrcA - Rhodobacterales
Regulator type: Transcription factor
Regulation mode: repressor
Size: 2 genes in 1 operons
Method: comparative genomics reconstruction; positions are relative to the first gene's start codon

Regulated operons:
- groS-groL. Site: TTAGCACTCGTCAGACCTGAGTGCTAA at -86 (score 7.2). Genes: groS (SPO0886): Heat shock protein 60 family co-chaperone GroES; groL (SPO0887): Heat shock protein 60 family chaperone GroEL.
